# Trehalose Degradation (SMP0000467, PW000169)

Organism: Homo sapiens
Category: Metabolite Pathway / Metabolic

## Description
Trehalose, also known as mycose or tremalose, is a sugar consisting of two 1-1 alpha bonded glucose molecules. It is produced by some plants, bacteria, fungi and invertebrates, and can be used as a source of energy, such as for flight in insects, and as a survival mechanism to avoid freezing and dehydration. After ingestion in the intestine lumen, trehalose can interact with trehalase, which exists in the brush border of the cells there. In a reaction that also requires a water molecule, it is broken. These are then transported into the epithelial cells along with a sodium ion by a sodium/glucose cotransporter, which can bring glucose up its gradient along with sodium moving down its gradient. Once inside the cell, the glucose can then be transported out of the basolateral membrane by a solute carrier family 2 facilitated glucose transporter. From there, the glucose enters the blood stream, and is transported to liver hepatocytes. Once in the liver, glucokinase can use the energy and phosphate from a molecule of ATP to form glucose-6-phosphate, which then goes on to start the process of glycolysis.

## Steps
1. Sodium => Sodium (the change is not specified)
2. Sodium [Intestine, Epithelial Cell] + Potassium [Blood Vessel] + Water [Intestine, Epithelial Cell] + Adenosine triphosphate [Intestine, Epithelial Cell] => Sodium [Blood Vessel] + Potassium [Intestine, Epithelial Cell] + Adenosine diphosphate [Intestine, Epithelial Cell] + Phosphate [Intestine, Epithelial Cell]; catalysed by Sodium/potassium ATPase (ATP1A3, ATP1A2, FXYD2, ATP1B3, ATP1A4, ATP1B2, ATP1B1, ATP1A1) in Cell Membrane; EC 3.6.3.9
3. Water + Trehalose => β-D-Glucose + α-D-Glucose; catalysed by Trehalase (TREH); EC 3.2.1.28
4. β-D-Glucose => β-D-Glucose (the change is not specified)
5. Transport: β-D-Glucose => β-D-Glucose; transporter: Solute carrier family 2, facilitated glucose transporter member 2 (SLC2A2)
6. Transport: β-D-Glucose + Sodium => β-D-Glucose + Sodium; transporter: Sodium/glucose cotransporter 1 (SLC5A1)
7. Transport: β-D-Glucose <=> β-D-Glucose; transporter: Solute carrier family 2, facilitated glucose transporter member 2 (SLC2A2)
8. β-D-Glucose + Adenosine triphosphate => Adenosine diphosphate + β-D-Glucose 6-phosphate; catalysed by Glucokinase (GCK); EC 2.7.1.2

## Linked pathways
Glycolysis (SMP0000040) via β-D-Glucose 6-phosphate

## Proteins
Sodium/potassium-transporting ATPase subunit alpha-3 (ATP1A3, P13637); ATPase, (Na+)/K+ transporting, beta 4 polypeptide (B7ZKV8); Solute carrier family 2, facilitated glucose transporter member 2 (SLC2A2, P11168); Sodium/potassium-transporting ATPase subunit gamma (FXYD2, P54710); Sodium/potassium-transporting ATPase subunit beta-3 (ATP1B3, P54709); Trehalase (TREH, O43280); Sodium/potassium-transporting ATPase subunit beta-1 (ATP1B1, P05026); Sodium/potassium-transporting ATPase subunit beta-2 (ATP1B2, P14415); Sodium/glucose cotransporter 1 (SLC5A1, P13866); Sodium/potassium-transporting ATPase subunit alpha-4 (ATP1A4, Q13733); Glucokinase (GCK, P35557); Sodium/potassium-transporting ATPase subunit alpha-1 (ATP1A1, P05023); Sodium/potassium-transporting ATPase subunit alpha-2 (ATP1A2, P50993)

## Metabolites
Adenosine diphosphate; Adenosine triphosphate; Phosphate; Potassium; Sodium; Trehalose; Water; α-D-Glucose; β-D-Glucose; β-D-Glucose 6-phosphate

## References
PMID 10320571, PMID 9427547, PMID 15489334, PMID 8773341, PMID 2490366, PMID 8195156, PMID 15461802, PMID 1354840, PMID 1871135, PMID 1511800, PMID 2430951, PMID 7536695